Pathway figure: Interaction and Pathophysiological Significance of Signaling Pathways
Paper: Navigating thyroid hormone signaling in liver fibrosis: mechanisms and clinical implications. Cunsi Ye, et al. J Endocrinol Invest. 2026 Mar 3;49(5). PMC13083374, F3
Candidate Homo sapiens genes, from OCR of the figure and alias matching: CTNNB1, GSK3B, SMAD2, SMAD4, SMAD3

Caption: Interaction and Pathophysiological Significance of Signaling Pathways. (A) TGF-β/Smad and PI3K/AKT/mTOR Pathways: Crosstalk modulated by thyroid hormones affects HSC activation, with indirect input from MAPK signaling. (B) Wnt/β-Catenin and AMPK Pathways: THs regulate Wnt signaling via AMPK activation, influencing β-catenin stability and fibrogenesis. (C) NF-κB and MAPK/ERK Pathways: Synergistic interaction enhanced by THs promotes fibrogenic cytokine expression and fibrosis progression
